Candidate Homo sapiens genes, from OCR of the figure and alias matching: TLR3, IRF7, TLR9, MYD88, TBK1, IRF3, AIM2
Candidate Mus musculus genes, from OCR of the figure and alias matching: Tlr3, Irf7, Tlr9, Myd88, Tbk1, Irf3, Aim2

Caption: Molecular mechanisms of DNA vaccines. Transfected double stranded B DNA (dsDNA) is sensed by cytoplasmic DNA receptors such as interferon-inducible protein 16 (IFI16), DEAD (Asp-Glu-Ala-Asp) box polypeptide 41 (DDX41) and the cGAMP synthase (cGAS), each of which can activate the STING▸TBK1▸IRF3 pathway to induce type 1 interferon production. An additional cytoplasmic innate immune pathway activated nonspecifically by transfected dsDNA is the cytoplasmic AIM2 inflammasome. Other dsDNA receptors and innate immune activation pathways exist, including a recently identified STING/IRF7 signaling pathway required for DNA vaccine immunogenicity. By contrast, the endosomal innate immune receptor TLR9 recognizes specific unmethylated CpG DNA motifs in DNA vaccines. To improve innate immune activation, addition of optimized immunostimulatory CpG motifs in the vector backbone may be used to increase TLR9 activation. Immunostimulatory RNA expressed from the vector may be used to activate alternative RNA sensing innate immune receptors such as RIG-I using an additional RNA Polymerase III RNA expression cassette (plasmid backbone adjuvant) or incorporation of RNA recognizing TLR agonist motifs such as CpG RNA into the 3′ UTR. Due to limited transgene expression after DNA vaccination in large animals, vector modifications (e.g., <500 bp bacterial region Nanoplasmid™ vectors; intronic bacterial region MIP vectors) and deliveries (e.g., Electroporation) that improve transgene expression also improve adaptive immunity. Adapted under a Creative Commons Attribution license from Williams, 2013.
Paper: Advancements in DNA vaccine vectors, non-mechanical delivery methods, and molecular adjuvants to increase immunogenicity. John J. Suschak, et al. Hum Vaccin Immunother. 2017 Dec;13(12):2837-2848. PMC5718814, F2
Pathway figure: Molecular mechanisms of DNA vaccines
